Protein ubiquitination: steps and enzymes across species (part 3 of 7)

Class: Protein modification. Curated in 159 organisms.

- E3 ubiquitin-protein ligase MIB1 (EC 2.3.2.27), 2 proteins: S-ubiquitinyl-[E2 ubiquitin-conjugating enzyme]-L-cysteine + [acceptor protein]-L-lysine = [E2 ubiquitin-conjugating enzyme]-L-cysteine + N(6)-ubiquitinyl-[acceptor protein]-L-lysine.
- E3 ubiquitin-protein ligase MID2 (EC 2.3.2.27), 2 proteins: S-ubiquitinyl-[E2 ubiquitin-conjugating enzyme]-L-cysteine + [acceptor protein]-L-lysine = [E2 ubiquitin-conjugating enzyme]-L-cysteine + N(6)-ubiquitinyl-[acceptor protein]-L-lysine.
- E3 ubiquitin-protein ligase makorin-3 (EC 2.3.2.27), 2 proteins: S-ubiquitinyl-[E2 ubiquitin-conjugating enzyme]-L-cysteine + [acceptor protein]-L-lysine = [E2 ubiquitin-conjugating enzyme]-L-cysteine + N(6)-ubiquitinyl-[acceptor protein]-L-lysine.
- Modulator of smoothened protein, 2 proteins
- E3 ubiquitin-protein ligase NEDD4-like (EC 2.3.2.26, 2.3.2.36), 2 proteins: S-ubiquitinyl-[E2 ubiquitin-conjugating enzyme]-L-cysteine + [acceptor protein]-L-lysine = [E2 ubiquitin-conjugating enzyme]-L-cysteine + N(6)-ubiquitinyl-[acceptor protein]-L-lysine.; [E2 ubiquitin-conjugating enzyme]-S-ubiquitinyl-L-cysteine + [acceptor protein]-L-cysteine = [E2 ubiquitin-conjugating enzyme]-L-cysteine + [acceptor protein]-S-ubiquitinyl-L-cysteine.
- E3 ubiquitin-protein ligase NEURL1 (EC 2.3.2.27), 2 proteins: S-ubiquitinyl-[E2 ubiquitin-conjugating enzyme]-L-cysteine + [acceptor protein]-L-lysine = [E2 ubiquitin-conjugating enzyme]-L-cysteine + N(6)-ubiquitinyl-[acceptor protein]-L-lysine.
- E3 ubiquitin-protein ligase NEURL1B (EC 2.3.2.27), 2 proteins: S-ubiquitinyl-[E2 ubiquitin-conjugating enzyme]-L-cysteine + [acceptor protein]-L-lysine = [E2 ubiquitin-conjugating enzyme]-L-cysteine + N(6)-ubiquitinyl-[acceptor protein]-L-lysine.
- Neuralized-like protein 2, 2 proteins
- E3 ubiquitin-protein ligase pellino homolog 1 (EC 2.3.2.27), 2 proteins: S-ubiquitinyl-[E2 ubiquitin-conjugating enzyme]-L-cysteine + [acceptor protein]-L-lysine = [E2 ubiquitin-conjugating enzyme]-L-cysteine + N(6)-ubiquitinyl-[acceptor protein]-L-lysine.
- E3 ubiquitin-protein ligase pellino homolog 2 (EC 2.3.2.27), 2 proteins: S-ubiquitinyl-[E2 ubiquitin-conjugating enzyme]-L-cysteine + [acceptor protein]-L-lysine = [E2 ubiquitin-conjugating enzyme]-L-cysteine + N(6)-ubiquitinyl-[acceptor protein]-L-lysine.
- E3 ubiquitin-protein ligase pellino homolog 3 (EC 2.3.2.27), 2 proteins: S-ubiquitinyl-[E2 ubiquitin-conjugating enzyme]-L-cysteine + [acceptor protein]-L-lysine = [E2 ubiquitin-conjugating enzyme]-L-cysteine + N(6)-ubiquitinyl-[acceptor protein]-L-lysine.
- RING-type E3 ubiquitin-protein ligase PPIL2 (EC 2.3.2.27), 2 proteins: S-ubiquitinyl-[E2 ubiquitin-conjugating enzyme]-L-cysteine + [acceptor protein]-L-lysine = [E2 ubiquitin-conjugating enzyme]-L-cysteine + N(6)-ubiquitinyl-[acceptor protein]-L-lysine.
- Ras-related protein Rab-40B (EC 3.6.5.2), 2 proteins: GTP + H2O = GDP + phosphate + H(+)
- Ras-related protein Rab-40C (EC 3.6.5.2), 2 proteins: GTP + H2O = GDP + phosphate + H(+)
- E3 ubiquitin-protein ligase RAD18 (EC 2.3.2.27), 2 proteins: S-ubiquitinyl-[E2 ubiquitin-conjugating enzyme]-L-cysteine + [acceptor protein]-L-lysine = [E2 ubiquitin-conjugating enzyme]-L-cysteine + N(6)-ubiquitinyl-[acceptor protein]-L-lysine.
- E3 ubiquitin-protein ligase RBBP6 (EC 2.3.2.27), 2 proteins: S-ubiquitinyl-[E2 ubiquitin-conjugating enzyme]-L-cysteine + [acceptor protein]-L-lysine = [E2 ubiquitin-conjugating enzyme]-L-cysteine + N(6)-ubiquitinyl-[acceptor protein]-L-lysine.
- Roquin-2 (EC 2.3.2.27), 2 proteins: S-ubiquitinyl-[E2 ubiquitin-conjugating enzyme]-L-cysteine + [acceptor protein]-L-lysine = [E2 ubiquitin-conjugating enzyme]-L-cysteine + N(6)-ubiquitinyl-[acceptor protein]-L-lysine.
- RING finger and CHY zinc finger domain-containing protein 1 (EC 2.3.2.27), 2 proteins: S-ubiquitinyl-[E2 ubiquitin-conjugating enzyme]-L-cysteine + [acceptor protein]-L-lysine = [E2 ubiquitin-conjugating enzyme]-L-cysteine + N(6)-ubiquitinyl-[acceptor protein]-L-lysine.
- E3 ubiquitin-protein ligase RLIM (EC 2.3.2.27), 2 proteins: S-ubiquitinyl-[E2 ubiquitin-conjugating enzyme]-L-cysteine + [acceptor protein]-L-lysine = [E2 ubiquitin-conjugating enzyme]-L-cysteine + N(6)-ubiquitinyl-[acceptor protein]-L-lysine.
- E3 ubiquitin-protein ligase RNF113A (EC 2.3.2.27), 2 proteins: S-ubiquitinyl-[E2 ubiquitin-conjugating enzyme]-L-cysteine + [acceptor protein]-L-lysine = [E2 ubiquitin-conjugating enzyme]-L-cysteine + N(6)-ubiquitinyl-[acceptor protein]-L-lysine.
- E3 ubiquitin-protein ligase RNF115 (EC 2.3.2.27), 2 proteins: S-ubiquitinyl-[E2 ubiquitin-conjugating enzyme]-L-cysteine + [acceptor protein]-L-lysine = [E2 ubiquitin-conjugating enzyme]-L-cysteine + N(6)-ubiquitinyl-[acceptor protein]-L-lysine.
- E3 ubiquitin-protein ligase RNF144A (EC 2.3.2.31), 2 proteins: [E2 ubiquitin-conjugating enzyme]-S-ubiquitinyl-L-cysteine + [acceptor protein]-L-lysine = [E2 ubiquitin-conjugating enzyme]-L-cysteine + [acceptor protein]-N(6)-ubiquitinyl-L-lysine.
- E3 ubiquitin-protein ligase RNF213 (EC 2.3.2.27, 3.6.4.-, 2.3.2.-), 2 proteins: S-ubiquitinyl-[E2 ubiquitin-conjugating enzyme]-L-cysteine + [acceptor protein]-L-lysine = [E2 ubiquitin-conjugating enzyme]-L-cysteine + N(6)-ubiquitinyl-[acceptor protein]-L-lysine.; ATP + H2O = ADP + phosphate + H(+)
- E3 ubiquitin-protein ligase RNF216 (EC 2.3.2.27), 2 proteins: S-ubiquitinyl-[E2 ubiquitin-conjugating enzyme]-L-cysteine + [acceptor protein]-L-lysine = [E2 ubiquitin-conjugating enzyme]-L-cysteine + N(6)-ubiquitinyl-[acceptor protein]-L-lysine.
- E3 ubiquitin-protein ligase RNF26 (EC 2.3.2.27), 2 proteins: S-ubiquitinyl-[E2 ubiquitin-conjugating enzyme]-L-cysteine + [acceptor protein]-L-lysine = [E2 ubiquitin-conjugating enzyme]-L-cysteine + N(6)-ubiquitinyl-[acceptor protein]-L-lysine.
- E3 ubiquitin-protein ligase RNF31 (EC 2.3.2.31), 2 proteins: [E2 ubiquitin-conjugating enzyme]-S-ubiquitinyl-L-cysteine + [acceptor protein]-L-lysine = [E2 ubiquitin-conjugating enzyme]-L-cysteine + [acceptor protein]-N(6)-ubiquitinyl-L-lysine.
- E3 ubiquitin-protein ligase RNF38 (EC 2.3.2.27), 2 proteins: S-ubiquitinyl-[E2 ubiquitin-conjugating enzyme]-L-cysteine + [acceptor protein]-L-lysine = [E2 ubiquitin-conjugating enzyme]-L-cysteine + N(6)-ubiquitinyl-[acceptor protein]-L-lysine.
- E3 ubiquitin-protein ligase RNF6 (EC 2.3.2.27), 2 proteins: S-ubiquitinyl-[E2 ubiquitin-conjugating enzyme]-L-cysteine + [acceptor protein]-L-lysine = [E2 ubiquitin-conjugating enzyme]-L-cysteine + N(6)-ubiquitinyl-[acceptor protein]-L-lysine.
- RING-box protein 2 (EC 2.3.2.27, 2.3.2.32), 2 proteins: S-ubiquitinyl-[E2 ubiquitin-conjugating enzyme]-L-cysteine + [acceptor protein]-L-lysine = [E2 ubiquitin-conjugating enzyme]-L-cysteine + N(6)-ubiquitinyl-[acceptor protein]-L-lysine.; S-[NEDD8-protein]-yl-[E2 NEDD8-conjugating enzyme]-L-cysteine + [cullin]-L-lysine = [E2 NEDD8-conjugating enzyme]-L-cysteine + N(6)-[NEDD8-protein]-yl-[cullin]-L-lysine.
- E3 ubiquitin-protein ligase SH3RF3 (EC 2.3.2.27), 2 proteins: S-ubiquitinyl-[E2 ubiquitin-conjugating enzyme]-L-cysteine + [acceptor protein]-L-lysine = [E2 ubiquitin-conjugating enzyme]-L-cysteine + N(6)-ubiquitinyl-[acceptor protein]-L-lysine.
- E3 ubiquitin-protein ligase SHPRH (EC 2.3.2.27, 3.6.4.-), 2 proteins: S-ubiquitinyl-[E2 ubiquitin-conjugating enzyme]-L-cysteine + [acceptor protein]-L-lysine = [E2 ubiquitin-conjugating enzyme]-L-cysteine + N(6)-ubiquitinyl-[acceptor protein]-L-lysine.
- E3 ubiquitin-protein ligase SIAH1 (EC 2.3.2.27), 2 proteins: S-ubiquitinyl-[E2 ubiquitin-conjugating enzyme]-L-cysteine + [acceptor protein]-L-lysine = [E2 ubiquitin-conjugating enzyme]-L-cysteine + N(6)-ubiquitinyl-[acceptor protein]-L-lysine.
- S-phase kinase-associated protein 2, 2 proteins
- Suppressor of cytokine signaling 7, 2 proteins
- SPRY domain-containing SOCS box protein 4, 2 proteins
- TNF receptor-associated factor 2 (EC 2.3.2.27), 2 proteins: S-ubiquitinyl-[E2 ubiquitin-conjugating enzyme]-L-cysteine + [acceptor protein]-L-lysine = [E2 ubiquitin-conjugating enzyme]-L-cysteine + N(6)-ubiquitinyl-[acceptor protein]-L-lysine.
- E3 ubiquitin-protein ligase TRAF7 (EC 2.3.2.-, 2.3.2.27), 2 proteins: S-ubiquitinyl-[E2 ubiquitin-conjugating enzyme]-L-cysteine + [acceptor protein]-L-lysine = [E2 ubiquitin-conjugating enzyme]-L-cysteine + N(6)-ubiquitinyl-[acceptor protein]-L-lysine.
- Transcription intermediary factor 1-alpha (EC 2.3.2.27), 2 proteins: S-ubiquitinyl-[E2 ubiquitin-conjugating enzyme]-L-cysteine + [acceptor protein]-L-lysine = [E2 ubiquitin-conjugating enzyme]-L-cysteine + N(6)-ubiquitinyl-[acceptor protein]-L-lysine.
- E3 ubiquitin/ISG15 ligase TRIM25 (EC 6.3.2.n3, 2.3.2.27), 2 proteins: S-ubiquitinyl-[E2 ubiquitin-conjugating enzyme]-L-cysteine + [acceptor protein]-L-lysine = [E2 ubiquitin-conjugating enzyme]-L-cysteine + N(6)-ubiquitinyl-[acceptor protein]-L-lysine.; ATP + [ISG15] + [protein]-lysine = AMP + diphosphate + [protein]-N-ISGyllysine.
- Zinc finger protein RFP (EC 2.3.2.27), 2 proteins: S-ubiquitinyl-[E2 ubiquitin-conjugating enzyme]-L-cysteine + [acceptor protein]-L-lysine = [E2 ubiquitin-conjugating enzyme]-L-cysteine + N(6)-ubiquitinyl-[acceptor protein]-L-lysine.
- E3 ubiquitin-protein ligase TRIM31 (EC 2.3.2.27), 2 proteins: S-ubiquitinyl-[E2 ubiquitin-conjugating enzyme]-L-cysteine + [acceptor protein]-L-lysine = [E2 ubiquitin-conjugating enzyme]-L-cysteine + N(6)-ubiquitinyl-[acceptor protein]-L-lysine.
- E3 ubiquitin-protein ligase TRIM32 (EC 2.3.2.27), 2 proteins: S-ubiquitinyl-[E2 ubiquitin-conjugating enzyme]-L-cysteine + [acceptor protein]-L-lysine = [E2 ubiquitin-conjugating enzyme]-L-cysteine + N(6)-ubiquitinyl-[acceptor protein]-L-lysine.
- E3 ubiquitin-protein ligase TRIM37 (EC 2.3.2.27), 2 proteins: S-ubiquitinyl-[E2 ubiquitin-conjugating enzyme]-L-cysteine + [acceptor protein]-L-lysine = [E2 ubiquitin-conjugating enzyme]-L-cysteine + N(6)-ubiquitinyl-[acceptor protein]-L-lysine.
- E3 ubiquitin-protein ligase TRIM38 (EC 2.3.2.27), 2 proteins: S-ubiquitinyl-[E2 ubiquitin-conjugating enzyme]-L-cysteine + [acceptor protein]-L-lysine = [E2 ubiquitin-conjugating enzyme]-L-cysteine + N(6)-ubiquitinyl-[acceptor protein]-L-lysine.
- E3 ubiquitin-protein ligase TRIM41 (EC 2.3.2.27), 2 proteins: S-ubiquitinyl-[E2 ubiquitin-conjugating enzyme]-L-cysteine + [acceptor protein]-L-lysine = [E2 ubiquitin-conjugating enzyme]-L-cysteine + N(6)-ubiquitinyl-[acceptor protein]-L-lysine.
- E3 ubiquitin-protein ligase TRIM47 (EC 2.3.2.27), 2 proteins: S-ubiquitinyl-[E2 ubiquitin-conjugating enzyme]-L-cysteine + [acceptor protein]-L-lysine = [E2 ubiquitin-conjugating enzyme]-L-cysteine + N(6)-ubiquitinyl-[acceptor protein]-L-lysine.
- E3 ubiquitin-protein ligase TRIM58 (EC 2.3.2.27), 2 proteins: S-ubiquitinyl-[E2 ubiquitin-conjugating enzyme]-L-cysteine + [acceptor protein]-L-lysine = [E2 ubiquitin-conjugating enzyme]-L-cysteine + N(6)-ubiquitinyl-[acceptor protein]-L-lysine.
- Tripartite motif-containing protein 59 (EC 2.3.2.27), 2 proteins: S-ubiquitinyl-[E2 ubiquitin-conjugating enzyme]-L-cysteine + [acceptor protein]-L-lysine = [E2 ubiquitin-conjugating enzyme]-L-cysteine + N(6)-ubiquitinyl-[acceptor protein]-L-lysine.
- Tripartite motif-containing protein 6 (EC 2.3.2.27), 2 proteins: S-ubiquitinyl-[E2 ubiquitin-conjugating enzyme]-L-cysteine + [acceptor protein]-L-lysine = [E2 ubiquitin-conjugating enzyme]-L-cysteine + N(6)-ubiquitinyl-[acceptor protein]-L-lysine.
- E3 ubiquitin-protein ligase TRIM62 (EC 2.3.2.27), 2 proteins: S-ubiquitinyl-[E2 ubiquitin-conjugating enzyme]-L-cysteine + [acceptor protein]-L-lysine = [E2 ubiquitin-conjugating enzyme]-L-cysteine + N(6)-ubiquitinyl-[acceptor protein]-L-lysine.
- E3 ubiquitin-protein ligase TRIM65 (EC 2.3.2.27), 2 proteins: S-ubiquitinyl-[E2 ubiquitin-conjugating enzyme]-L-cysteine + [acceptor protein]-L-lysine = [E2 ubiquitin-conjugating enzyme]-L-cysteine + N(6)-ubiquitinyl-[acceptor protein]-L-lysine.
- E3 ubiquitin-protein ligase TRIM68 (EC 2.3.2.27), 2 proteins: S-ubiquitinyl-[E2 ubiquitin-conjugating enzyme]-L-cysteine + [acceptor protein]-L-lysine = [E2 ubiquitin-conjugating enzyme]-L-cysteine + N(6)-ubiquitinyl-[acceptor protein]-L-lysine.
- E3 ubiquitin-protein ligase TRIM7 (EC 2.3.2.27), 2 proteins: S-ubiquitinyl-[E2 ubiquitin-conjugating enzyme]-L-cysteine + [acceptor protein]-L-lysine = [E2 ubiquitin-conjugating enzyme]-L-cysteine + N(6)-ubiquitinyl-[acceptor protein]-L-lysine.
- E3 ubiquitin-protein ligase TRIM8 (EC 2.3.2.27), 2 proteins: S-ubiquitinyl-[E2 ubiquitin-conjugating enzyme]-L-cysteine + [acceptor protein]-L-lysine = [E2 ubiquitin-conjugating enzyme]-L-cysteine + N(6)-ubiquitinyl-[acceptor protein]-L-lysine.
- Probable E3 ubiquitin-protein ligase TRIML1 (EC 2.3.2.27), 2 proteins: S-ubiquitinyl-[E2 ubiquitin-conjugating enzyme]-L-cysteine + [acceptor protein]-L-lysine = [E2 ubiquitin-conjugating enzyme]-L-cysteine + N(6)-ubiquitinyl-[acceptor protein]-L-lysine.
- Short transient receptor potential channel 4-associated protein, 2 proteins
- Tubby-related protein 4, 2 proteins
- Ubiquitin-like modifier-activating enzyme 6 (EC 6.2.1.45), 2 proteins: ATP + ubiquitin + [E1 ubiquitin-activating enzyme]-L-cysteine = AMP + diphosphate + S-ubiquitinyl-[E1 ubiquitin-activating enzyme]-L-cysteine.
- Ubiquitin-like modifier-activating enzyme 7 (EC 6.2.1.-), 2 proteins
- Ubiquitin-conjugating enzyme E2 A (EC 2.3.2.23), 2 proteins: S-ubiquitinyl-[E1 ubiquitin-activating enzyme]-L-cysteine + [E2 ubiquitin-conjugating enzyme]-L-cysteine = [E1 ubiquitin-activating enzyme]-L-cysteine + S-ubiquitinyl-[E2 ubiquitin-conjugating enzyme]-L-cysteine.
- Ubiquitin-conjugating enzyme E2 D4 (EC 2.3.2.23), 2 proteins: S-ubiquitinyl-[E1 ubiquitin-activating enzyme]-L-cysteine + [E2 ubiquitin-conjugating enzyme]-L-cysteine = [E1 ubiquitin-activating enzyme]-L-cysteine + S-ubiquitinyl-[E2 ubiquitin-conjugating enzyme]-L-cysteine.
- Ubiquitin-conjugating enzyme E2 E1 (EC 2.3.2.23, 2.3.2.24), 2 proteins: S-ubiquitinyl-[E1 ubiquitin-activating enzyme]-L-cysteine + [E2 ubiquitin-conjugating enzyme]-L-cysteine = [E1 ubiquitin-activating enzyme]-L-cysteine + S-ubiquitinyl-[E2 ubiquitin-conjugating enzyme]-L-cysteine.; S-ubiquitinyl-[E1 ubiquitin-activating enzyme]-L-cysteine + [acceptor protein]-L-lysine = [E1 ubiquitin-activating enzyme]-L-cysteine + N(6)-monoubiquitinyl-[acceptor protein]-L-lysine.
- Ubiquitin-conjugating enzyme E2 E2 (EC 2.3.2.23), 2 proteins: S-ubiquitinyl-[E1 ubiquitin-activating enzyme]-L-cysteine + [E2 ubiquitin-conjugating enzyme]-L-cysteine = [E1 ubiquitin-activating enzyme]-L-cysteine + S-ubiquitinyl-[E2 ubiquitin-conjugating enzyme]-L-cysteine.
- Ubiquitin-conjugating enzyme E2 J1 (EC 2.3.2.23), 2 proteins: S-ubiquitinyl-[E1 ubiquitin-activating enzyme]-L-cysteine + [E2 ubiquitin-conjugating enzyme]-L-cysteine = [E1 ubiquitin-activating enzyme]-L-cysteine + S-ubiquitinyl-[E2 ubiquitin-conjugating enzyme]-L-cysteine.
- Ubiquitin-conjugating enzyme E2 Q1 (EC 2.3.2.23), 2 proteins: S-ubiquitinyl-[E1 ubiquitin-activating enzyme]-L-cysteine + [E2 ubiquitin-conjugating enzyme]-L-cysteine = [E1 ubiquitin-activating enzyme]-L-cysteine + S-ubiquitinyl-[E2 ubiquitin-conjugating enzyme]-L-cysteine.
- Ubiquitin-conjugating enzyme E2Q-like protein 1 (EC 2.3.2.23), 2 proteins: S-ubiquitinyl-[E1 ubiquitin-activating enzyme]-L-cysteine + [E2 ubiquitin-conjugating enzyme]-L-cysteine = [E1 ubiquitin-activating enzyme]-L-cysteine + S-ubiquitinyl-[E2 ubiquitin-conjugating enzyme]-L-cysteine.
- Ubiquitin-conjugating enzyme E2 U (EC 2.3.2.23), 2 proteins: S-ubiquitinyl-[E1 ubiquitin-activating enzyme]-L-cysteine + [E2 ubiquitin-conjugating enzyme]-L-cysteine = [E1 ubiquitin-activating enzyme]-L-cysteine + S-ubiquitinyl-[E2 ubiquitin-conjugating enzyme]-L-cysteine.
- Ubiquitin-protein ligase E3A (EC 2.3.2.26), 2 proteins: S-ubiquitinyl-[E2 ubiquitin-conjugating enzyme]-L-cysteine + [acceptor protein]-L-lysine = [E2 ubiquitin-conjugating enzyme]-L-cysteine + N(6)-ubiquitinyl-[acceptor protein]-L-lysine.
- Ubiquitin-protein ligase E3C (EC 2.3.2.26), 2 proteins: S-ubiquitinyl-[E2 ubiquitin-conjugating enzyme]-L-cysteine + [acceptor protein]-L-lysine = [E2 ubiquitin-conjugating enzyme]-L-cysteine + N(6)-ubiquitinyl-[acceptor protein]-L-lysine.
- Ubiquitin conjugation factor E4 B (EC 2.3.2.27), 2 proteins: S-ubiquitinyl-[E2 ubiquitin-conjugating enzyme]-L-cysteine + [acceptor protein]-L-lysine = [E2 ubiquitin-conjugating enzyme]-L-cysteine + N(6)-ubiquitinyl-[acceptor protein]-L-lysine.
- RING finger protein 37 (EC 2.3.2.27), 2 proteins: S-ubiquitinyl-[E2 ubiquitin-conjugating enzyme]-L-cysteine + [acceptor protein]-L-lysine = [E2 ubiquitin-conjugating enzyme]-L-cysteine + N(6)-ubiquitinyl-[acceptor protein]-L-lysine.
- E3 ubiquitin-protein ligase UBR3 (EC 2.3.2.27), 2 proteins: S-ubiquitinyl-[E2 ubiquitin-conjugating enzyme]-L-cysteine + [acceptor protein]-L-lysine = [E2 ubiquitin-conjugating enzyme]-L-cysteine + N(6)-ubiquitinyl-[acceptor protein]-L-lysine.
- Putative E3 ubiquitin-protein ligase UBR7 (EC 2.3.2.27), 2 proteins: S-ubiquitinyl-[E2 ubiquitin-conjugating enzyme]-L-cysteine + [acceptor protein]-L-lysine = [E2 ubiquitin-conjugating enzyme]-L-cysteine + N(6)-ubiquitinyl-[acceptor protein]-L-lysine.
- E3 ubiquitin-protein ligase UHRF2 (EC 2.3.2.27), 2 proteins: S-ubiquitinyl-[E2 ubiquitin-conjugating enzyme]-L-cysteine + [acceptor protein]-L-lysine = [E2 ubiquitin-conjugating enzyme]-L-cysteine + N(6)-ubiquitinyl-[acceptor protein]-L-lysine.
- Putative E3 ubiquitin-protein ligase UNKL (EC 2.3.2.-), 2 proteins
- Ubiquitin carboxyl-terminal hydrolase 9Y (EC 3.4.19.12), 2 proteins: Thiol-dependent hydrolysis of ester, thioester, amide, peptide and isopeptide bonds formed by the C-terminal Gly of ubiquitin (a 76-residue protein attached to proteins as an intracellular targeting signal).
- WD and tetratricopeptide repeats protein 1, 2 proteins
- NEDD4-like E3 ubiquitin-protein ligase WWP1 (EC 2.3.2.26), 2 proteins: S-ubiquitinyl-[E2 ubiquitin-conjugating enzyme]-L-cysteine + [acceptor protein]-L-lysine = [E2 ubiquitin-conjugating enzyme]-L-cysteine + N(6)-ubiquitinyl-[acceptor protein]-L-lysine.
- NEDD4-like E3 ubiquitin-protein ligase WWP2 (EC 2.3.2.26), 2 proteins: S-ubiquitinyl-[E2 ubiquitin-conjugating enzyme]-L-cysteine + [acceptor protein]-L-lysine = [E2 ubiquitin-conjugating enzyme]-L-cysteine + N(6)-ubiquitinyl-[acceptor protein]-L-lysine.
- E3 ubiquitin-protein ligase ZFP91 (EC 2.3.2.27), 2 proteins: S-ubiquitinyl-[E2 ubiquitin-conjugating enzyme]-L-cysteine + [acceptor protein]-L-lysine = [E2 ubiquitin-conjugating enzyme]-L-cysteine + N(6)-ubiquitinyl-[acceptor protein]-L-lysine.
- Ubiquitin ligase substrate adapter ZNRD2, 2 proteins
- E3 ubiquitin-protein ligase ZNRF2 (EC 2.3.2.27), 2 proteins: S-ubiquitinyl-[E2 ubiquitin-conjugating enzyme]-L-cysteine + [acceptor protein]-L-lysine = [E2 ubiquitin-conjugating enzyme]-L-cysteine + N(6)-ubiquitinyl-[acceptor protein]-L-lysine.
- Dynein axonemal heavy chain 12, 2 proteins
- Ubiquitin-conjugating enzyme E2 D2B (EC 2.3.2.23), 2 proteins: S-ubiquitinyl-[E1 ubiquitin-activating enzyme]-L-cysteine + [E2 ubiquitin-conjugating enzyme]-L-cysteine = [E1 ubiquitin-activating enzyme]-L-cysteine + S-ubiquitinyl-[E2 ubiquitin-conjugating enzyme]-L-cysteine.
- RING-box protein 1, 2 proteins
- E3 ubiquitin-protein ligase bre-1 (EC 2.3.2.27), 2 proteins: S-ubiquitinyl-[E2 ubiquitin-conjugating enzyme]-L-cysteine + [acceptor protein]-L-lysine = [E2 ubiquitin-conjugating enzyme]-L-cysteine + N(6)-ubiquitinyl-[acceptor protein]-L-lysine.
- E3 ubiquitin-protein ligase hrd-1 (EC 2.3.2.27), 2 proteins: S-ubiquitinyl-[E2 ubiquitin-conjugating enzyme]-L-cysteine + [acceptor protein]-L-lysine = [E2 ubiquitin-conjugating enzyme]-L-cysteine + N(6)-ubiquitinyl-[acceptor protein]-L-lysine.
- E3 ubiquitin-protein ligase siah-1 (EC 2.3.2.27), 2 proteins: S-ubiquitinyl-[E2 ubiquitin-conjugating enzyme]-L-cysteine + [acceptor protein]-L-lysine = [E2 ubiquitin-conjugating enzyme]-L-cysteine + N(6)-ubiquitinyl-[acceptor protein]-L-lysine.
- Ubiquitin-conjugating enzyme E2 pex4 (EC 2.3.2.23), 2 proteins: S-ubiquitinyl-[E1 ubiquitin-activating enzyme]-L-cysteine + [E2 ubiquitin-conjugating enzyme]-L-cysteine = [E1 ubiquitin-activating enzyme]-L-cysteine + S-ubiquitinyl-[E2 ubiquitin-conjugating enzyme]-L-cysteine.
- GID complex subunit 9 (EC 2.3.2.27), 2 proteins: S-ubiquitinyl-[E2 ubiquitin-conjugating enzyme]-L-cysteine + [acceptor protein]-L-lysine = [E2 ubiquitin-conjugating enzyme]-L-cysteine + N(6)-ubiquitinyl-[acceptor protein]-L-lysine.
- Ubiquitin-conjugating enzyme E2-24 kDa (EC 2.3.2.23), 2 proteins: S-ubiquitinyl-[E1 ubiquitin-activating enzyme]-L-cysteine + [E2 ubiquitin-conjugating enzyme]-L-cysteine = [E1 ubiquitin-activating enzyme]-L-cysteine + S-ubiquitinyl-[E2 ubiquitin-conjugating enzyme]-L-cysteine.
- DSC E3 ubiquitin ligase complex subunit A (EC 2.3.2.27), 2 proteins: S-ubiquitinyl-[E2 ubiquitin-conjugating enzyme]-L-cysteine + [acceptor protein]-L-lysine = [E2 ubiquitin-conjugating enzyme]-L-cysteine + N(6)-ubiquitinyl-[acceptor protein]-L-lysine.
- DSC E3 ubiquitin ligase complex subunit B (EC 2.3.2.27), 2 proteins: S-ubiquitinyl-[E2 ubiquitin-conjugating enzyme]-L-cysteine + [acceptor protein]-L-lysine = [E2 ubiquitin-conjugating enzyme]-L-cysteine + N(6)-ubiquitinyl-[acceptor protein]-L-lysine.
- DSC E3 ubiquitin ligase complex subunit C, 2 proteins
- DSC E3 ubiquitin ligase complex subunit D, 2 proteins
- E3 ubiquitin ligase ICP22, 2 proteins
- BTB/POZ domain and ankyrin repeat-containing protein NBCL, 2 proteins
- E3 ubiquitin-protein ligase MIR1 (EC 2.3.2.36), 2 proteins: [E2 ubiquitin-conjugating enzyme]-S-ubiquitinyl-L-cysteine + [acceptor protein]-L-cysteine = [E2 ubiquitin-conjugating enzyme]-L-cysteine + [acceptor protein]-S-ubiquitinyl-L-cysteine.
- ARMADILLO BTB ARABIDOPSIS PROTEIN 1, 1 protein
- Adagio protein 1, 1 protein
- Adagio protein 2, 1 protein
- Adagio protein 3, 1 protein
- Protein AUXIN SIGNALING F-BOX 2, 1 protein
- Protein AUXIN SIGNALING F-BOX 3, 1 protein
- F-box protein AFR, 1 protein
- E3 ubiquitin-protein ligase AIP2 (EC 2.3.2.27), 1 protein: S-ubiquitinyl-[E2 ubiquitin-conjugating enzyme]-L-cysteine + [acceptor protein]-L-lysine = [E2 ubiquitin-conjugating enzyme]-L-cysteine + N(6)-ubiquitinyl-[acceptor protein]-L-lysine.
- E3 ubiquitin-protein ligase APD1 (EC 2.3.2.27), 1 protein: S-ubiquitinyl-[E2 ubiquitin-conjugating enzyme]-L-cysteine + [acceptor protein]-L-lysine = [E2 ubiquitin-conjugating enzyme]-L-cysteine + N(6)-ubiquitinyl-[acceptor protein]-L-lysine.
- E3 ubiquitin-protein ligase APD2 (EC 2.3.2.27), 1 protein: S-ubiquitinyl-[E2 ubiquitin-conjugating enzyme]-L-cysteine + [acceptor protein]-L-lysine = [E2 ubiquitin-conjugating enzyme]-L-cysteine + N(6)-ubiquitinyl-[acceptor protein]-L-lysine.
- E3 ubiquitin-protein ligase APD3 (EC 2.3.2.27), 1 protein: S-ubiquitinyl-[E2 ubiquitin-conjugating enzyme]-L-cysteine + [acceptor protein]-L-lysine = [E2 ubiquitin-conjugating enzyme]-L-cysteine + N(6)-ubiquitinyl-[acceptor protein]-L-lysine.
- E3 ubiquitin-protein ligase APD4 (EC 2.3.2.27), 1 protein: S-ubiquitinyl-[E2 ubiquitin-conjugating enzyme]-L-cysteine + [acceptor protein]-L-lysine = [E2 ubiquitin-conjugating enzyme]-L-cysteine + N(6)-ubiquitinyl-[acceptor protein]-L-lysine.
- Probable E3 ubiquitin-protein ligase ARI1 (EC 2.3.2.31), 1 protein: [E2 ubiquitin-conjugating enzyme]-S-ubiquitinyl-L-cysteine + [acceptor protein]-L-lysine = [E2 ubiquitin-conjugating enzyme]-L-cysteine + [acceptor protein]-N(6)-ubiquitinyl-L-lysine.
- Probable E3 ubiquitin-protein ligase ARI10 (EC 2.3.2.31), 1 protein: [E2 ubiquitin-conjugating enzyme]-S-ubiquitinyl-L-cysteine + [acceptor protein]-L-lysine = [E2 ubiquitin-conjugating enzyme]-L-cysteine + [acceptor protein]-N(6)-ubiquitinyl-L-lysine.
- Probable E3 ubiquitin-protein ligase ARI11 (EC 2.3.2.31), 1 protein: [E2 ubiquitin-conjugating enzyme]-S-ubiquitinyl-L-cysteine + [acceptor protein]-L-lysine = [E2 ubiquitin-conjugating enzyme]-L-cysteine + [acceptor protein]-N(6)-ubiquitinyl-L-lysine.
- Probable E3 ubiquitin-protein ligase ARI12 (EC 2.3.2.31), 1 protein: [E2 ubiquitin-conjugating enzyme]-S-ubiquitinyl-L-cysteine + [acceptor protein]-L-lysine = [E2 ubiquitin-conjugating enzyme]-L-cysteine + [acceptor protein]-N(6)-ubiquitinyl-L-lysine.
- Probable E3 ubiquitin-protein ligase ARI13 (EC 2.3.2.31), 1 protein: [E2 ubiquitin-conjugating enzyme]-S-ubiquitinyl-L-cysteine + [acceptor protein]-L-lysine = [E2 ubiquitin-conjugating enzyme]-L-cysteine + [acceptor protein]-N(6)-ubiquitinyl-L-lysine.
- Probable E3 ubiquitin-protein ligase ARI14 (EC 2.3.2.31), 1 protein: [E2 ubiquitin-conjugating enzyme]-S-ubiquitinyl-L-cysteine + [acceptor protein]-L-lysine = [E2 ubiquitin-conjugating enzyme]-L-cysteine + [acceptor protein]-N(6)-ubiquitinyl-L-lysine.
- Probable E3 ubiquitin-protein ligase ARI15 (EC 2.3.2.31), 1 protein: [E2 ubiquitin-conjugating enzyme]-S-ubiquitinyl-L-cysteine + [acceptor protein]-L-lysine = [E2 ubiquitin-conjugating enzyme]-L-cysteine + [acceptor protein]-N(6)-ubiquitinyl-L-lysine.
- Probable E3 ubiquitin-protein ligase ARI16 (EC 2.3.2.31), 1 protein: [E2 ubiquitin-conjugating enzyme]-S-ubiquitinyl-L-cysteine + [acceptor protein]-L-lysine = [E2 ubiquitin-conjugating enzyme]-L-cysteine + [acceptor protein]-N(6)-ubiquitinyl-L-lysine.
- Probable E3 ubiquitin-protein ligase ARI2 (EC 2.3.2.31), 1 protein: [E2 ubiquitin-conjugating enzyme]-S-ubiquitinyl-L-cysteine + [acceptor protein]-L-lysine = [E2 ubiquitin-conjugating enzyme]-L-cysteine + [acceptor protein]-N(6)-ubiquitinyl-L-lysine.
- Probable E3 ubiquitin-protein ligase ARI3 (EC 2.3.2.31), 1 protein: [E2 ubiquitin-conjugating enzyme]-S-ubiquitinyl-L-cysteine + [acceptor protein]-L-lysine = [E2 ubiquitin-conjugating enzyme]-L-cysteine + [acceptor protein]-N(6)-ubiquitinyl-L-lysine.
- Putative E3 ubiquitin-protein ligase ARI4 (EC 2.3.2.31), 1 protein: [E2 ubiquitin-conjugating enzyme]-S-ubiquitinyl-L-cysteine + [acceptor protein]-L-lysine = [E2 ubiquitin-conjugating enzyme]-L-cysteine + [acceptor protein]-N(6)-ubiquitinyl-L-lysine.
- Probable E3 ubiquitin-protein ligase ARI5 (EC 2.3.2.31), 1 protein: [E2 ubiquitin-conjugating enzyme]-S-ubiquitinyl-L-cysteine + [acceptor protein]-L-lysine = [E2 ubiquitin-conjugating enzyme]-L-cysteine + [acceptor protein]-N(6)-ubiquitinyl-L-lysine.
- Putative E3 ubiquitin-protein ligase ARI6 (EC 2.3.2.31), 1 protein: [E2 ubiquitin-conjugating enzyme]-S-ubiquitinyl-L-cysteine + [acceptor protein]-L-lysine = [E2 ubiquitin-conjugating enzyme]-L-cysteine + [acceptor protein]-N(6)-ubiquitinyl-L-lysine.
- Probable E3 ubiquitin-protein ligase ARI7 (EC 2.3.2.31), 1 protein: [E2 ubiquitin-conjugating enzyme]-S-ubiquitinyl-L-cysteine + [acceptor protein]-L-lysine = [E2 ubiquitin-conjugating enzyme]-L-cysteine + [acceptor protein]-N(6)-ubiquitinyl-L-lysine.
- Probable E3 ubiquitin-protein ligase ARI8 (EC 2.3.2.31), 1 protein: [E2 ubiquitin-conjugating enzyme]-S-ubiquitinyl-L-cysteine + [acceptor protein]-L-lysine = [E2 ubiquitin-conjugating enzyme]-L-cysteine + [acceptor protein]-N(6)-ubiquitinyl-L-lysine.
- Probable E3 ubiquitin-protein ligase ARI9 (EC 2.3.2.31), 1 protein: [E2 ubiquitin-conjugating enzyme]-S-ubiquitinyl-L-cysteine + [acceptor protein]-L-lysine = [E2 ubiquitin-conjugating enzyme]-L-cysteine + [acceptor protein]-N(6)-ubiquitinyl-L-lysine.
- ARM REPEAT PROTEIN INTERACTING WITH ABF2, 1 protein
- Protein ALTERED SEED GERMINATION 2, 1 protein
- SKP1-like protein 10, 1 protein
- SKP1-like protein 11, 1 protein
- SKP1-like protein 12, 1 protein
- SKP1-like protein 13, 1 protein
- SKP1-like protein 14, 1 protein
- SKP1-like protein 15, 1 protein
- SKP1-like protein 16, 1 protein
- SKP1-like protein 17, 1 protein
- SKP1-like protein 18, 1 protein
- SKP1-like protein 19, 1 protein
- SKP1-like protein 21, 1 protein
- SKP1-like protein 3, 1 protein
- SKP1-like protein 4, 1 protein
- SKP1-like protein 6, 1 protein
- SKP1-like protein 7, 1 protein
- SKP1-like protein 8, 1 protein
- SKP1-like protein 9, 1 protein
- RING-H2 finger protein ATL1 (EC 2.3.2.27), 1 protein: S-ubiquitinyl-[E2 ubiquitin-conjugating enzyme]-L-cysteine + [acceptor protein]-L-lysine = [E2 ubiquitin-conjugating enzyme]-L-cysteine + N(6)-ubiquitinyl-[acceptor protein]-L-lysine.
- RING-H2 finger protein ATL10 (EC 2.3.2.27), 1 protein: S-ubiquitinyl-[E2 ubiquitin-conjugating enzyme]-L-cysteine + [acceptor protein]-L-lysine = [E2 ubiquitin-conjugating enzyme]-L-cysteine + N(6)-ubiquitinyl-[acceptor protein]-L-lysine.
- RING-H2 finger protein ATL11 (EC 2.3.2.27), 1 protein: S-ubiquitinyl-[E2 ubiquitin-conjugating enzyme]-L-cysteine + [acceptor protein]-L-lysine = [E2 ubiquitin-conjugating enzyme]-L-cysteine + N(6)-ubiquitinyl-[acceptor protein]-L-lysine.
- Putative RING-H2 finger protein ATL12 (EC 2.3.2.27), 1 protein: S-ubiquitinyl-[E2 ubiquitin-conjugating enzyme]-L-cysteine + [acceptor protein]-L-lysine = [E2 ubiquitin-conjugating enzyme]-L-cysteine + N(6)-ubiquitinyl-[acceptor protein]-L-lysine.
- RING-H2 finger protein ATL13 (EC 2.3.2.27), 1 protein: S-ubiquitinyl-[E2 ubiquitin-conjugating enzyme]-L-cysteine + [acceptor protein]-L-lysine = [E2 ubiquitin-conjugating enzyme]-L-cysteine + N(6)-ubiquitinyl-[acceptor protein]-L-lysine.
- RING-H2 finger protein ATL14 (EC 2.3.2.27), 1 protein: S-ubiquitinyl-[E2 ubiquitin-conjugating enzyme]-L-cysteine + [acceptor protein]-L-lysine = [E2 ubiquitin-conjugating enzyme]-L-cysteine + N(6)-ubiquitinyl-[acceptor protein]-L-lysine.
- E3 ubiquitin-protein ligase ATL15 (EC 2.3.2.27), 1 protein: S-ubiquitinyl-[E2 ubiquitin-conjugating enzyme]-L-cysteine + [acceptor protein]-L-lysine = [E2 ubiquitin-conjugating enzyme]-L-cysteine + N(6)-ubiquitinyl-[acceptor protein]-L-lysine.
- RING-H2 finger protein ATL16 (EC 2.3.2.27), 1 protein: S-ubiquitinyl-[E2 ubiquitin-conjugating enzyme]-L-cysteine + [acceptor protein]-L-lysine = [E2 ubiquitin-conjugating enzyme]-L-cysteine + N(6)-ubiquitinyl-[acceptor protein]-L-lysine.
- RING-H2 finger protein ATL17 (EC 2.3.2.27), 1 protein: S-ubiquitinyl-[E2 ubiquitin-conjugating enzyme]-L-cysteine + [acceptor protein]-L-lysine = [E2 ubiquitin-conjugating enzyme]-L-cysteine + N(6)-ubiquitinyl-[acceptor protein]-L-lysine.
- RING-H2 finger protein ATL18 (EC 2.3.2.27), 1 protein: S-ubiquitinyl-[E2 ubiquitin-conjugating enzyme]-L-cysteine + [acceptor protein]-L-lysine = [E2 ubiquitin-conjugating enzyme]-L-cysteine + N(6)-ubiquitinyl-[acceptor protein]-L-lysine.
- Putative RING-H2 finger protein ATL19 (EC 2.3.2.27), 1 protein: S-ubiquitinyl-[E2 ubiquitin-conjugating enzyme]-L-cysteine + [acceptor protein]-L-lysine = [E2 ubiquitin-conjugating enzyme]-L-cysteine + N(6)-ubiquitinyl-[acceptor protein]-L-lysine.
- RING-H2 finger protein ATL2 (EC 2.3.2.27), 1 protein: S-ubiquitinyl-[E2 ubiquitin-conjugating enzyme]-L-cysteine + [acceptor protein]-L-lysine = [E2 ubiquitin-conjugating enzyme]-L-cysteine + N(6)-ubiquitinyl-[acceptor protein]-L-lysine.
- RING-H2 finger protein ATL20 (EC 2.3.2.27), 1 protein: S-ubiquitinyl-[E2 ubiquitin-conjugating enzyme]-L-cysteine + [acceptor protein]-L-lysine = [E2 ubiquitin-conjugating enzyme]-L-cysteine + N(6)-ubiquitinyl-[acceptor protein]-L-lysine.
- Putative RING-H2 finger protein ATL21A (EC 2.3.2.27), 1 protein: S-ubiquitinyl-[E2 ubiquitin-conjugating enzyme]-L-cysteine + [acceptor protein]-L-lysine = [E2 ubiquitin-conjugating enzyme]-L-cysteine + N(6)-ubiquitinyl-[acceptor protein]-L-lysine.
- Putative RING-H2 finger protein ATL21B (EC 2.3.2.27), 1 protein: S-ubiquitinyl-[E2 ubiquitin-conjugating enzyme]-L-cysteine + [acceptor protein]-L-lysine = [E2 ubiquitin-conjugating enzyme]-L-cysteine + N(6)-ubiquitinyl-[acceptor protein]-L-lysine.
- Putative RING-H2 finger protein ATL21C (EC 2.3.2.27), 1 protein: S-ubiquitinyl-[E2 ubiquitin-conjugating enzyme]-L-cysteine + [acceptor protein]-L-lysine = [E2 ubiquitin-conjugating enzyme]-L-cysteine + N(6)-ubiquitinyl-[acceptor protein]-L-lysine.
- RING-H2 finger protein ATL22 (EC 2.3.2.27), 1 protein: S-ubiquitinyl-[E2 ubiquitin-conjugating enzyme]-L-cysteine + [acceptor protein]-L-lysine = [E2 ubiquitin-conjugating enzyme]-L-cysteine + N(6)-ubiquitinyl-[acceptor protein]-L-lysine.
- E3 ubiquitin-protein ligase ATL23 (EC 2.3.2.27), 1 protein: S-ubiquitinyl-[E2 ubiquitin-conjugating enzyme]-L-cysteine + [acceptor protein]-L-lysine = [E2 ubiquitin-conjugating enzyme]-L-cysteine + N(6)-ubiquitinyl-[acceptor protein]-L-lysine.
- RING-H2 finger protein ATL28 (EC 2.3.2.27), 1 protein: S-ubiquitinyl-[E2 ubiquitin-conjugating enzyme]-L-cysteine + [acceptor protein]-L-lysine = [E2 ubiquitin-conjugating enzyme]-L-cysteine + N(6)-ubiquitinyl-[acceptor protein]-L-lysine.
- RING-H2 finger protein ATL29 (EC 2.3.2.27), 1 protein: S-ubiquitinyl-[E2 ubiquitin-conjugating enzyme]-L-cysteine + [acceptor protein]-L-lysine = [E2 ubiquitin-conjugating enzyme]-L-cysteine + N(6)-ubiquitinyl-[acceptor protein]-L-lysine.
- RING-H2 finger protein ATL3 (EC 2.3.2.27), 1 protein: S-ubiquitinyl-[E2 ubiquitin-conjugating enzyme]-L-cysteine + [acceptor protein]-L-lysine = [E2 ubiquitin-conjugating enzyme]-L-cysteine + N(6)-ubiquitinyl-[acceptor protein]-L-lysine.
- RING-H2 finger protein ATL30 (EC 2.3.2.27), 1 protein: S-ubiquitinyl-[E2 ubiquitin-conjugating enzyme]-L-cysteine + [acceptor protein]-L-lysine = [E2 ubiquitin-conjugating enzyme]-L-cysteine + N(6)-ubiquitinyl-[acceptor protein]-L-lysine.
- E3 ubiquitin-protein ligase ATL31 (EC 2.3.2.27), 1 protein: S-ubiquitinyl-[E2 ubiquitin-conjugating enzyme]-L-cysteine + [acceptor protein]-L-lysine = [E2 ubiquitin-conjugating enzyme]-L-cysteine + N(6)-ubiquitinyl-[acceptor protein]-L-lysine.
- RING-H2 finger protein ATL32 (EC 2.3.2.27), 1 protein: S-ubiquitinyl-[E2 ubiquitin-conjugating enzyme]-L-cysteine + [acceptor protein]-L-lysine = [E2 ubiquitin-conjugating enzyme]-L-cysteine + N(6)-ubiquitinyl-[acceptor protein]-L-lysine.
- RING-H2 finger protein ATL33 (EC 2.3.2.27), 1 protein: S-ubiquitinyl-[E2 ubiquitin-conjugating enzyme]-L-cysteine + [acceptor protein]-L-lysine = [E2 ubiquitin-conjugating enzyme]-L-cysteine + N(6)-ubiquitinyl-[acceptor protein]-L-lysine.
- RING-H2 finger protein ATL34 (EC 2.3.2.27), 1 protein: S-ubiquitinyl-[E2 ubiquitin-conjugating enzyme]-L-cysteine + [acceptor protein]-L-lysine = [E2 ubiquitin-conjugating enzyme]-L-cysteine + N(6)-ubiquitinyl-[acceptor protein]-L-lysine.
- Putative RING-H2 finger protein ATL35 (EC 2.3.2.27), 1 protein: S-ubiquitinyl-[E2 ubiquitin-conjugating enzyme]-L-cysteine + [acceptor protein]-L-lysine = [E2 ubiquitin-conjugating enzyme]-L-cysteine + N(6)-ubiquitinyl-[acceptor protein]-L-lysine.
- Putative RING-H2 finger protein ATL36 (EC 2.3.2.27), 1 protein: S-ubiquitinyl-[E2 ubiquitin-conjugating enzyme]-L-cysteine + [acceptor protein]-L-lysine = [E2 ubiquitin-conjugating enzyme]-L-cysteine + N(6)-ubiquitinyl-[acceptor protein]-L-lysine.
